Causal activity model. Organism: Danio rerio.

1. activity of insra [PMID 30102881]
   is causally upstream of or within, negative effect (-) gluconeogenesis [PMID 30102881]
   is causally upstream of, negative effect (-) step 2 (foxo1a activity) [PMID 30102881]

2. activity of foxo1a [PMID 30102881]
   is causally upstream of or within, positive effect (+) gluconeogenesis [PMID 30102881]

3. activity of insra [PMID 30102881]
   is causally upstream of or within, positive effect (+) glycolytic process [PMID 30102881]

4. activity of insrb [PMID 30102881]
   is causally upstream of or within, positive effect (+) glycolytic process [PMID 30102881]

Gene products: foxo1a, insra, insrb

Model: ZDB-PUB-180814-17 insulin receptors and glucose homeostasis